# uncharacterized protein
KEGG ortholog K06946

Functional classification:
  KEGG Orthology (KO) > Not Included in Pathway or Brite > Poorly characterized > Function unknown

Genes in model organisms:
  Escherichia coli K-12 MG1655: ykfA, yfjP
  Synechocystis sp. PCC 6803: slr1428

Cross-references:
  COG: COG3596
